Genomic revelations of a mutualism: the pea aphid and its obligate bacterial symbiont
PMC3064905

Automatic matches of the figure's words to Homo sapiens gene names (unchecked): AR, THRA, THRB
